Caption: The Notch signaling pathway and its inhibitors. Notch signaling (left panel, separated by stapled line) is activated upon ligand (Delta or Jagged) binding to an adjacent Notch receptor on a neighboring cell. Upon activation, Notch receptors are cleaved, first by ADAM, in the NRR of the extracellular domain (S2 cleavage). The released extracellular domain (NECD) is then trans-endocytosed by the ligand-expressing cell. The second cleavage (S3 cleavage) is mediated by the γ-secretase (GS) complex, which releases the Notch intracellular domain (NICD) into the cytoplasm, thus allowing its activation and nuclear translocation. In the nucleus, NICD binds to the transcription factor CSL family proteins and the Mastermind (MAM)-like transcriptional co-activator 1. The assemble of this transcription activation complex on the recombination signal-binding protein for immunoglobulin kappa J (RBP-J) promoter region, leads to the expression of various downstream target genes. Two main Notch-interfering strategies (right panel) exists; monoclonal antibodies (mAbs) against the ligands and/or receptors (target-specific blockade) and GS inhibitors (GSI, pan-Notch blockade). While mAbs may block specific ligand-induced S2 cleavage and consecutively trans-endocytosis of NECD, GSI strategies will non-specifically block NICD release following all ligand-receptor interactions. The figure was made in BioRender (https://biorender.com).
Paper: Targeting the Notch Signaling Pathway in Chronic Inflammatory Diseases. Panagiotis F. Christopoulos, et al. Front Immunol. 2021;12:668207. PMC8071949, F2
Pathway figure: Targeting the Notch Signaling Pathway in Chronic Inflammatory Diseases
